Aldh8a1 (MGI:MGI:2653900)
Organism: Mus musculus
Type: Gene Ontology causal activity model

Annotated activities:
- Aldh8a1 acts causally upstream of or within retinal metabolic process [curator inference: PMID 12519776]
- Aldh8a1 acts causally upstream of or within 9-cis-retinoic acid biosynthetic process [direct assay: PMID 11876656]
- Aldh8a1 has retinal dehydrogenase (NAD+) activity [direct assay: PMID 12519776]